# Npa2p-containing subcomplex
Organism: Saccharomyces cerevisiae S288C
Source: CYC2008 curated catalogue

Subunits:
DBP6
NOP8
RSA3
URB1
URB2

Method: Affinity Capture-Western
References: PMID 17145778